# Aspartate carbamoyltransferase (gene PYRB, UniProt Q5GSQ1, HMDBP12484); also called Aspartate transcarbamylase, ATCase

Organism: Wolbachia endosymbiont strain TRS of Brugia malayi
EC: 2.1.3.2
Domains: OTCace (PF00185), OTCace_N (PF02729)

## Associated metabolites
Carbamoyl

## Pathways
Alanine, aspartate and glutamate metabolism (map00250); Biosynthesis of cofactors (map01240); Pyrimidine metabolism (map00240); UMP biosynthesis via de novo pathway

## Gene Ontology
Biological process: cellular amino acid metabolic process; 'de novo' pyrimidine nucleobase biosynthetic process; 'de novo' UMP biosynthetic process
Molecular function: amino acid binding; aspartate carbamoyltransferase activity

## References
PMID 15780005